Organism: Escherichia coli K-12 MG1655
General function: carbohydrate transport
Specific function: Not yet known. Might function in the uptake of a still unidentified substrate.

Gene Ontology:
Function: carbohydrate transport; periplasmic space

Protein: Maltose operon periplasmic protein (malM, b4037, UniProt P03841)